Relations of Homo sapiens TAS2R31 in Comparative Toxicogenomics Database, through Pathway Commons
This database curates links between chemicals and genes. Its gene-to-gene pairs are inferred by rule, often only because both genes are linked to the same chemical, so the cited papers may not show a direct effect.

TAS2R31 has its expression controlled by INS [PMID 28628672].
TAS2R31 is affected by 3-isobutyl-1-methyl-7H-xanthine [PMID 28628672]; Arsenic [PMID 25304211]; aflatoxin B1 [PMID 27153756]; bisphenol A [PMID 28628672]; cisplatin [PMID 27392435]; copper(II) sulfate [PMID 19549813]; cyclosporin A [PMID 27989131]; dexamethasone [PMID 28628672]; dioxygen [PMID 24236059]; disodium selenite [PMID 18175754]; hydrogen peroxide [PMID 34581912]; indometacin [PMID 28628672]; saccharin [PMID 21629661].